Target: RGS4
Organism: Homo sapiens
Identifier: P49798
Protein name: Regulator of G protein signaling 4

Regulation collected from pathway and interaction resources:
- ERBB3 (Receptor tyrosine-protein kinase erbB-3) acts on RGS4 [HPRD, PhosphoPoint, SPIKE; PMID 12840049, 16189514]
- FOSB+JUN complex induces transcription of RGS4 [ExTRI, NTNU.Curated; PMID 21367864, 22545125]
- FOSB+JUNB complex induces transcription of RGS4 [ExTRI, NTNU.Curated; PMID 21367864, 22545125]
- FOSB+JUND complex induces transcription of RGS4 [ExTRI, NTNU.Curated; PMID 21367864, 22545125]
- FOSL1+JUN complex induces transcription of RGS4 [ExTRI, NTNU.Curated; PMID 21367864, 22545125]
- FOSL1+JUNB complex induces transcription of RGS4 [ExTRI, NTNU.Curated; PMID 21367864, 22545125]
- FOSL1+JUND complex induces transcription of RGS4 [ExTRI, NTNU.Curated; PMID 21367864, 22545125]
- FOSL2+JUN complex induces transcription of RGS4 [ExTRI, NTNU.Curated; PMID 21367864, 22545125]
- FOSL2+JUNB complex induces transcription of RGS4 [ExTRI, NTNU.Curated; PMID 21367864, 22545125]
- FOSL2+JUND complex induces transcription of RGS4 [ExTRI, NTNU.Curated; PMID 21367864, 22545125]
- FOS+JUN complex induces transcription of RGS4 [ExTRI, NTNU.Curated; PMID 21367864, 22545125]
- FOS+JUNB complex induces transcription of RGS4 [ExTRI, NTNU.Curated; PMID 21367864, 22545125]
- FOS+JUND complex induces transcription of RGS4 [ExTRI, NTNU.Curated; PMID 21367864, 22545125]
- JUN complex induces transcription of RGS4 [ExTRI, NTNU.Curated; PMID 21367864, 22545125]
- JUN (Transcription factor Jun) induces transcription of RGS4 [NTNU.Curated; PMID 21367864, 22545125]
- JUNB complex induces transcription of RGS4 [ExTRI, NTNU.Curated; PMID 21367864, 22545125]
- JUNB+JUND complex induces transcription of RGS4 [ExTRI, NTNU.Curated; PMID 21367864, 22545125]
- JUND complex induces transcription of RGS4 [ExTRI, NTNU.Curated; PMID 21367864, 22545125]
- JUN+JUNB complex induces transcription of RGS4 [ExTRI, NTNU.Curated; PMID 21367864, 22545125]
- JUN+JUND complex induces transcription of RGS4 [ExTRI, NTNU.Curated; PMID 21367864, 22545125]
- NFKB1 complex induces transcription of RGS4 [ExTRI, TRRUST; PMID 18260825, 19945517]
- NFKB1+NFKB2 complex induces transcription of RGS4 [ExTRI, TRRUST; PMID 18260825, 19945517]
- NFKB1+REL complex induces transcription of RGS4 [ExTRI, TRRUST; PMID 18260825, 19945517]
- NFKB1+RELA complex induces transcription of RGS4 [ExTRI, TRRUST; PMID 18260825, 19945517]
- NFKB1+RELB complex induces transcription of RGS4 [ExTRI, TRRUST; PMID 18260825, 19945517]
- NFKB2 complex induces transcription of RGS4 [ExTRI, TRRUST; PMID 18260825, 19945517]
- NFKB2+REL complex induces transcription of RGS4 [ExTRI, TRRUST; PMID 18260825, 19945517]
- NFKB2+RELA complex induces transcription of RGS4 [ExTRI, TRRUST; PMID 18260825, 19945517]
- NFKB2+RELB complex induces transcription of RGS4 [ExTRI, TRRUST; PMID 18260825, 19945517]
- REL complex induces transcription of RGS4 [ExTRI, TRRUST; PMID 18260825, 19945517]
- RELA complex induces transcription of RGS4 [ExTRI, TRRUST; PMID 18260825, 19945517]
- RELA+RELB complex induces transcription of RGS4 [ExTRI, TRRUST; PMID 18260825, 19945517]
- RELB complex induces transcription of RGS4 [ExTRI, TRRUST; PMID 18260825, 19945517]
- REL+RELA complex induces transcription of RGS4 [ExTRI, TRRUST; PMID 18260825, 19945517]
- REL+RELB complex induces transcription of RGS4 [ExTRI, TRRUST; PMID 18260825, 19945517]
- AR (Androgen receptor) regulates transcription of RGS4 [HTRIdb; PMID 20610535]
- E2F4 (Transcription factor E2F4) regulates transcription of RGS4 [HTRIdb; PMID 17531812]
- FOSL2 (Fos-related antigen 2) induces transcription of RGS4 [ExTRI, NTNU.Curated; PMID 21367864]
- GLI1 (Transcription activator GLI1) represses transcription of RGS4 [TFactS; PMID 19095649]
- NFKB1 (Nuclear factor NF-kappa-B p105 subunit) induces transcription of RGS4 [TRRUST, DoRothEA confidence D; PMID 18260825]
- PROX1 (Prospero homeobox protein 1) represses transcription of RGS4 [TRRUST, DoRothEA confidence D; PMID 22942256]
- RELA (Transcription factor p65) induces transcription of RGS4 [TRRUST, DoRothEA confidence D; PMID 18260825]
- STAT1 (Signal transducer and activator of transcription 1-alpha/beta) regulates transcription of RGS4 [JASPAR, PAZAR, DoRothEA confidence C; PMID 17558387]
- hsa-miR-124-3p targets the mRNA of RGS4 [miRTarBase; PMID 23332465]
- Small molecules without a cited paper, each acts on RGS4: 4212 [CancerDrugsDB]
- Binding partners, no direction known: COPB1 [HPRD, SPIKE; PMID 10982407, 16713569]; COPB2 [HPRD, SPIKE; PMID 10982407, 16189514]; EGFR [HINT, Lit-BM-17; PMID 11602604, 24658140, 25402006]; GNAI1 [BioGRID, HINT, HPRD, Lit-BM-17, SPIKE; PMID 22310500, 9660808, 11507164, 16189514]; GNAI2 [HPRD, SPIKE; PMID 9660808, 16189514]; GNAO1 [HINT, HPRD, SPIKE; PMID 10727532, 9660808, 16189514]

Intercellular roles and location: intracellular, receptor